CYP7A1
Organism: Homo sapiens

Complexes listed under this subunit:
1. CYP7A1 x2 [PDB; PDB:3sn5, PDB:3v8d, PDB:3dax]